MIBiG BGC0003382: Fradiamines A, Fradiamines B, Fradiamines C, Fradiamines D

Organism: Streptomyces fradiae FIMYZ-003 (NCBI taxon 1906)
Biosynthetic class: other (NI-siderophore)
Locus: CP136652.1, positions 4207149-4221305. Evidence linking the locus to the compound: Correlation of genomic and metabolomic data [doi:10.1021/acs.jafc.3c00234]
Annotation: completeness complete, quality questionable.

Compounds
Fradiamines A: C17H29N4O9; structure evidence: Mass spectrometry [doi:10.1021/acs.jafc.3c00234]
Fradiamines B: C18H31N4O9; structure evidence: Mass spectrometry [doi:10.1021/acs.jafc.3c00234]
Fradiamines C: C16H27N4O9; structure evidence: Mass spectrometry [doi:10.1021/acs.jafc.3c00234]
Fradiamines D: C19H34N4O9; structure evidence: Mass spectrometry [doi:10.1021/acs.jafc.3c00234]

Annotated genes
WOI61668.1: IucA/IucC family protein
WOI61671.1: IucA/IucC family protein

References: doi:10.1021/acs.jafc.3c00234